ACT-335827
Type: synthetic organic

Targets:
OX1 receptor [HCRTR1] (antagonist; pKB 7.4; human; PMID 23589487)
OX2 receptor [HCRTR2] (antagonist; pKB 6.3; human; PMID 23589487)